ONO AE 248
Mus musculus, Comparative Toxicogenomics Database, MeSH C121546

Interactions in context:
- PTGER3 results in increased susceptibility to ONO AE 248 (PMID 11375261)
